branched-chain-amino-acid transaminase
Rhea reaction RHEA:18321

Enzyme classification: EC 2.6.1.42, branched-chain-amino-acid transaminase; EC 2.6.1.6, leucine transaminase
Equation: L-leucine + 2-oxoglutarate = 4-methyl-2-oxopentanoate + L-glutamate
Participants:
- L-leucine [L-leucine zwitterion]: CHEBI:57427; formula C6H13NO2, charge 0; SMILES CC(C)C[C@H]([NH3+])C(=O)[O-]
- 2-oxoglutarate [2-oxoglutarate(2−)]: CHEBI:16810; formula C5H4O5, charge -2; SMILES O=C([O-])CCC(=O)C(=O)[O-]
- 4-methyl-2-oxopentanoate: CHEBI:17865; formula C6H9O3, charge -1; SMILES CC(C)CC(=O)C(=O)[O-]
- L-glutamate [L-glutamate(1−)]: CHEBI:29985; formula C5H8NO4, charge -1; SMILES [NH3+][C@@H](CCC(=O)[O-])C(=O)[O-]
Reaction SMILES (left to right): CC(C)C[C@H]([NH3+])C(=O)[O-].O=C([O-])CCC(=O)C(=O)[O-]>>CC(C)CC(=O)C(=O)[O-].[NH3+][C@@H](CCC(=O)[O-])C(=O)[O-]
Status: approved, chemically balanced.
Gene Ontology function: GO:0052654 L-leucine:2-oxoglutarate transaminase activity
Cross-references: Reactome R-HSA-70724.7; Reactome R-HSA-508179.5; EcoCyc BRANCHED-CHAINAMINOTRANSFERLEU-RXN; MetaCyc BRANCHED-CHAINAMINOTRANSFERLEU-RXN; KEGG R01090

Enzymes curated in Swiss-Prot (59 proteins, 49 organisms):
- Arabidopsis thaliana (Mouse-ear cress): BCAT1, Branched-chain-amino-acid aminotransferase 1, mitochondrial (Q93Y32); BCAT5, Branched-chain-amino-acid aminotransferase 5, chloroplastic (Q9FYA6); BCAT6, Branched-chain-amino-acid aminotransferase 6 (Q9LPM9); BCAT3, Branched-chain-amino-acid aminotransferase 3, chloroplastic (Q9M401; experimental; PMID:18162591); BCAT2, Branched-chain-amino-acid aminotransferase 2, chloroplastic (Q9M439; experimental; PMID:18318836)
- Homo sapiens (Human): BCAT2, Branched-chain-amino-acid aminotransferase, mitochondrial (O15382; experimental; PMID:8702755); BCAT1, Branched-chain-amino-acid aminotransferase, cytosolic (P54687; physiological direction left-to-right; by similarity)
- Humulus lupulus (European hop): BCAT2, Branched-chain amino acid aminotransferase 2, chloroplastic (K7QHS5; experimental; PMID:23347725); BCAT1, Branched-chain amino acid aminotransferase 1, mitochondrial (K7QKH1; experimental; PMID:23347725)
- Rattus norvegicus (Rat): Bcat2, Branched-chain-amino-acid aminotransferase, mitochondrial (O35854; physiological direction left-to-right; experimental; PMID:8381418, PMID:9165094); Bcat1, Branched-chain-amino-acid aminotransferase, cytosolic (P54690; physiological direction left-to-right; experimental; PMID:8381418)
- Schizosaccharomyces pombe (strain 972 / ATCC 24843) (Fission yeast): eca39, Branched-chain-amino-acid aminotransferase, mitochondrial (O14370; experimental; PMID:9483807)
- Aquifex aeolicus (strain VF5): ilvE, Probable branched-chain-amino-acid aminotransferase (O67733)
- Archaeoglobus fulgidus (strain ATCC 49558 / DSM 4304 / JCM 9628 / NBRC 100126 / VC-16): ilvE, Putative branched-chain-amino-acid aminotransferase (O29329)
- Bacillus subtilis (strain 168): ilvE, Branched-chain-amino-acid transaminase 1 (O31461); ilvK, Branched-chain-amino-acid aminotransferase 2 (P39576)
- Bos taurus (Bovine): BCAT2, Branched-chain-amino-acid aminotransferase, mitochondrial (Q5EA40; by similarity)
- Caenorhabditis elegans: bcat-1, Branched-chain-amino-acid aminotransferase, cytosolic (P54688; curator inference; PMID:26620638)
- Dictyostelium discoideum (Social amoeba): bcaA, Branched-chain-amino-acid aminotransferase (Q54N47; physiological direction left-to-right; by similarity)
- Escherichia coli (strain K12): ilvE, Branched-chain-amino-acid aminotransferase (P0AB80)
- Escherichia coli O157:H7: ilvE, Branched-chain-amino-acid aminotransferase (P0AB82)
- Escherichia coli O6:H1 (strain CFT073 / ATCC 700928 / UPEC): ilvE, Branched-chain-amino-acid aminotransferase (P0AB81)
- Haemophilus influenzae (strain ATCC 51907 / DSM 11121 / KW20 / Rd): ilvE, Branched-chain-amino-acid aminotransferase (P54689)
- Helicobacter pylori (strain ATCC 700392 / 26695) (Campylobacter pylori): ilvE, Branched-chain-amino-acid aminotransferase (O26004)
- Helicobacter pylori (strain J99 / ATCC 700824) (Campylobacter pylori J99): ilvE, Branched-chain-amino-acid aminotransferase (Q9ZJF1)
- Methanocaldococcus jannaschii (strain ATCC 43067 / DSM 2661 / JAL-1 / JCM 10045 / NBRC 100440) (Methanococcus jannaschii): ilvE, Putative branched-chain-amino-acid aminotransferase (Q58414)
- Methanothermobacter thermautotrophicus (strain ATCC 29096 / DSM 1053 / JCM 10044 / NBRC 100330 / Delta H) (Methanobacterium thermoautotrophicum): ilvE, Putative branched-chain-amino-acid aminotransferase (O27481)
- Monosiga brevicollis (Choanoflagellate): 37018, Branched-chain-amino-acid aminotransferase (A9UZ24)
- Mus musculus (Mouse): Bcat2, Branched-chain-amino-acid aminotransferase, mitochondrial (O35855; curator inference; PMID:14755340); Bcat1, Branched-chain-amino-acid aminotransferase, cytosolic (P24288; physiological direction left-to-right; by similarity)
- Mycobacterium leprae (strain TN): ilvE, Probable branched-chain-amino-acid aminotransferase (O32954)
- Mycobacterium tuberculosis (strain ATCC 25618 / H37Rv): ilvE, Branched-chain-amino-acid aminotransferase (P9WQ75)
- Mycobacterium tuberculosis (strain CDC 1551 / Oshkosh): ilvE, Branched-chain-amino-acid aminotransferase (P9WQ74)
- Mycolicibacterium smegmatis (strain ATCC 700084 / mc(2)155) (Mycobacterium smegmatis): ilvE, Branched-chain-amino-acid aminotransferase (A0R066)
- Nematostella vectensis (Starlet sea anemone): v1g246094, Branched-chain-amino-acid aminotransferase (A7SLW1)
- Ovis aries (Sheep): BCAT1, Branched-chain-amino-acid aminotransferase, cytosolic (Q9GKM4; physiological direction left-to-right; by similarity)
- Pongo abelii (Sumatran orangutan) (Pongo pygmaeus abelii): BCAT2, Branched-chain-amino-acid aminotransferase, mitochondrial (Q5REP0; by similarity)
- Pseudomonas aeruginosa (strain ATCC 15692 / DSM 22644 / CIP 104116 / JCM 14847 / LMG 12228 / 1C / PRS 101 / PAO1): ilvE, Branched-chain-amino-acid aminotransferase (O86428)
- Rickettsia bellii (strain RML369-C): ilvE, Probable branched-chain-amino-acid aminotransferase (Q1RIJ2)
- Rickettsia conorii (strain ATCC VR-613 / Malish 7): ilvE, Probable branched-chain-amino-acid aminotransferase (Q92I26)
- Rickettsia felis (strain ATCC VR-1525 / URRWXCal2) (Rickettsia azadi): ilvE, Probable branched-chain-amino-acid aminotransferase (Q4ULR3)
- Rickettsia prowazekii (strain Madrid E): ilvE, Probable branched-chain-amino-acid aminotransferase (O05970)
- Rickettsia typhi (strain ATCC VR-144 / Wilmington): ilvE, Probable branched-chain-amino-acid aminotransferase (Q9AKE5)
- Saccharomyces cerevisiae (strain ATCC 204508 / S288c) (Baker's yeast): BAT1, Branched-chain-amino-acid aminotransferase, mitochondrial (P38891; physiological direction right-to-left; curator inference; PMID:8798704); BAT2, Branched-chain-amino-acid aminotransferase, cytosolic (P47176; physiological direction left-to-right; curator inference; PMID:8798704)
- Salmonella typhi: ilvE, Branched-chain-amino-acid aminotransferase (P0A1A6)
- Salmonella typhimurium (strain LT2 / SGSC1412 / ATCC 700720): ilvE, Branched-chain-amino-acid aminotransferase (P0A1A5)
- Staphylococcus aureus (strain COL): ilvE, Probable branched-chain-amino-acid aminotransferase (Q5HIC1)
- Staphylococcus aureus (strain MRSA252): ilvE, Probable branched-chain-amino-acid aminotransferase (Q6GJB4)
- Staphylococcus aureus (strain MSSA476): ilvE, Probable branched-chain-amino-acid aminotransferase (Q6GBT3)
- Staphylococcus aureus (strain MW2): ilvE, Probable branched-chain-amino-acid aminotransferase (P63513)
- Staphylococcus aureus (strain Mu50 / ATCC 700699): ilvE, Probable branched-chain-amino-acid aminotransferase (P63512)
- Staphylococcus aureus (strain N315): ilvE, Probable branched-chain-amino-acid aminotransferase (P99138)
- Staphylococcus epidermidis (strain ATCC 12228 / FDA PCI 1200): ilvE, Probable branched-chain-amino-acid aminotransferase (Q8CQ78)
- Staphylococcus epidermidis (strain ATCC 35984 / DSM 28319 / BCRC 17069 / CCUG 31568 / BM 3577 / RP62A): ilvE, Probable branched-chain-amino-acid aminotransferase (Q5HRJ8)
- Streptomyces coelicolor (strain ATCC BAA-471 / A3(2) / M145): ilvE, Probable branched-chain-amino-acid aminotransferase (O86505)
- Sus scrofa (Pig): BCAT2, Branched-chain-amino-acid aminotransferase, mitochondrial (O19098; by similarity)
- Synechocystis sp. (strain ATCC 27184 / PCC 6803 / Kazusa): ilvE, Probable branched-chain-amino-acid aminotransferase (P54691)
- Thermotoga maritima (strain ATCC 43589 / DSM 3109 / JCM 10099 / NBRC 100826 / MSB8): ilvE, Probable branched-chain-amino-acid aminotransferase (P74921)

Literature: PMID:21153519, PMID:5922965, PMID:4968655, PMID:13034817, PMID:4979711, PMID:5943594
